MNXR204728: reaction in the MetaNetX namespace

Reaction: (6Z,9Z,12Z,15Z,18Z,21Z)-tetracosahexaenoyl-CoA + diphosphate + AMP = ATP + CoA + (6Z,9Z,12Z,15Z,18Z,21Z)-tetracosahexaenoate
Mass and charge balanced.
Compounds:
- (6Z,9Z,12Z,15Z,18Z,21Z)-tetracosahexaenoyl-CoA (MNXM1104667; chebi:74086), C45H66N7O17P3S, charge -4, SMILES CC/C=C\C/C=C\C/C=C\C/C=C\C/C=C\C/C=C\CCCCC(=O)SCCNC(=O)CCNC(=O)[C@H](O)C(C)(C)COP(=O)([O-])OP(=O)([O-])OC[C@H]1O[C@@H](N2C=NC3=C2N=CN=C3N)[C@H](O)[C@@H]1OP(=O)([O-])[O-]
- diphosphate (MNXM11; chebi:33019), HO7P2, charge -3, SMILES [H]OP(=O)([O-])OP(=O)([O-])[O-]
- AMP (MNXM728294; chebi:456215), C10H12N5O7P, charge -2, SMILES NC1=NC=NC2=C1N=CN2[C@@H]1O[C@H](COP(=O)([O-])[O-])[C@@H](O)[C@H]1O
- ATP (MNXM3; chebi:30616), C10H12N5O13P3, charge -4, SMILES NC1=NC=NC2=C1N=CN2[C@@H]1O[C@H](COP(=O)([O-])OP(=O)([O-])OP(=O)([O-])[O-])[C@@H](O)[C@H]1O
- CoA (MNXM727276; chebi:57287), C21H32N7O16P3S, charge -4, SMILES CC(C)(COP(=O)([O-])OP(=O)([O-])OC[C@H]1O[C@@H](N2C=NC3=C2N=CN=C3N)[C@H](O)[C@@H]1OP(=O)([O-])[O-])[C@@H](O)C(=O)NCCC(=O)NCCS
- (6Z,9Z,12Z,15Z,18Z,21Z)-tetracosahexaenoate (MNXM739437; chebi:77202), C24H35O2, charge -1, SMILES CC/C=C\C/C=C\C/C=C\C/C=C\C/C=C\C/C=C\CCCCC(=O)[O-]

The same reaction in each source database:
- VMH FACOAL246_1: ATP + Coenzyme A + tetracosahexaenoic acid, n-3 => AMP + Diphosphate + tetracosahexaenoyl coenzyme A
- VMH RE3146R: ATP + Coenzyme A + tetracosahexaenoic acid, n-3 => AMP + Diphosphate + tetracosahexaenoyl coenzyme A
